EC 3.4.22.B5: CPB protease (BRENDA) (part 2 of 3)
Reaction: good cleavage of the Arg-Phe bond. The best substrate ortho-aminobenzoyl-KLR-/-FSKQ-(N-(2,4-dinitrophenyl)-ethylenediamine) is also well hydrolyzed by cathepsin L, however the best inhibitor of the parasite enzyme ortho-aminobenzoyl-KLRFSKQ-(N-(2,4-dinitrophenyl)-ethylenediamine) has low affinity to cathepsin L

Zadeh-Vakili, A.; Taheri, T.; Taslimi, Y.; Doustdari, F.; Salmanian, A.H.; Rafati, S. Immunization with the hybrid protein vaccine, consisting of Leishmania major cysteine proteinases Type I (CPB) and Type II (CPA), partially protects against leishmaniasis (2004), Vaccine, 22, 1930-1940.
Organisms: Leishmania major, Leishmania major MRHO/IR/75/ER
Cloning: subcloned into pET-23a for expression in Escherichia coli BL21 (DE3) pLysS cells [Leishmania major]
Purification: SDS-PAGE [Leishmania major]
Application: medicine (the hybrid CPA/B is able to elicit a protective immune response against Leishmania major in the mice model) [Leishmania major]
Names used: CPB [Leishmania major]; cysteine proteinase type I [Leishmania major]

Hide, M.; Bras-Goncalves, R.; Banuls, A.L. Specific cpb copies within the Leishmania donovani complex: evolutionary interpretations and potential clinical implications in humans (2007), Parasitology, 134, 379-389.
Organisms: Leishmania donovani, Leishmania infantum
Names used: cysteine protease B [Leishmania donovani, Leishmania infantum]

Lanfranco, M.F.; Loayza-Muro, R.; Clark, D.; Nunez, R.; Zavaleta, A.I.; Jimenez, M.; Meldal, M.; Coombs, G.H.; Mottram, J.C.; Izidoro, M.; Juliano, M.A.; Juliano, L.; Arevalo, J. Expression and substrate specificity of a recombinant cysteine proteinase B of Leishmania braziliensis (2008), Mol. Biochem. Parasitol., 161, 91-100.
Organisms: Leishmania braziliensis
Substrates and products: 2-aminobenzoyl-ELRSSKQ-(N-(ethylenediamine)-2,4-dinitrophenyl amide) + H2O -> 2-aminobenzoyl-ELR + SSKQ-(N-(ethylenediamine)-2,4-dinitrophenyl amide); 2-aminobenzoyl-FLRSSKQ-(N-(ethylenediamine)-2,4-dinitrophenyl amide) + H2O -> 2-aminobenzoyl-FLR + SSKQ-(N-(ethylenediamine)-2,4-dinitrophenyl amide); 2-aminobenzoyl-FRAK(Dnp)-NH2 + H2O -> ?; 2-aminobenzoyl-FRAK(Dnp)-OH + H2O -> ?; 2-aminobenzoyl-KERSSKQ-(N-(ethylenediamine)-2,4-dinitrophenyl amide) + H2O -> 2-aminobenzoyl-KER + SSKQ-(N-(ethylenediamine)-2,4-dinitrophenyl amide); 2-aminobenzoyl-KFRSSKQ-(N-(ethylenediamine)-2,4-dinitrophenyl amide) + H2O -> 2-aminobenzoyl-KFR + SSKQ-(N-(ethylenediamine)-2,4-dinitrophenyl amide); 2-aminobenzoyl-KGRSSKQ-(N-(ethylenediamine)-2,4-dinitrophenyl amide) + H2O -> 2-aminobenzoyl-KGR + SSKQ-(N-(ethylenediamine)-2,4-dinitrophenyl amide); 2-aminobenzoyl-KLCSSKQ-(N-(ethylenediamine)-2,4-dinitrophenyl amide) + H2O -> 2-aminobenzoyl-KLC + SSKQ-(N-(ethylenediamine)-2,4-dinitrophenyl amide); 2-aminobenzoyl-KLESSKQ-(N-(ethylenediamine)-2,4-dinitrophenyl amide) + H2O -> 2-aminobenzoyl-KLE + SSKQ-(N-(ethylenediamine)-2,4-dinitrophenyl amide); 2-aminobenzoyl-KLFSSKQ-(N-(ethylenediamine)-2,4-dinitrophenyl amide) + H2O -> 2-aminobenzoyl-KLF + SSKQ-(N-(ethylenediamine)-2,4-dinitrophenyl amide); 2-aminobenzoyl-KLHSSKQ-(N-(ethylenediamine)-2,4-dinitrophenyl amide) + H2O -> 2-aminobenzoyl-KLH + SSKQ-(N-(ethylenediamine)-2,4-dinitrophenyl amide); 2-aminobenzoyl-KLLSSKQ-(N-(ethylenediamine)-2,4-dinitrophenyl amide) + H2O -> 2-aminobenzoyl-KLL + SSKQ-(N-(ethylenediamine)-2,4-dinitrophenyl amide); 2-aminobenzoyl-KLNSSKQ-(N-(ethylenediamine)-2,4-dinitrophenyl amide) + H2O -> 2-aminobenzoyl-KLN + SSKQ-(N-(ethylenediamine)-2,4-dinitrophenyl amide); 2-aminobenzoyl-KLRESKQ-(N-(ethylenediamine)-2,4-dinitrophenyl amide) + H2O -> 2-aminobenzoyl-KLR + ESKQ-(N-(ethylenediamine)-2,4-dinitrophenyl amide); 2-aminobenzoyl-KLRFSKQ-(N-(ethylenediamine)-2,4-dinitrophenyl amide) + H2O -> 2-aminobenzoyl-KLR + FSKQ-(N-(ethylenediamine)-2,4-dinitrophenyl amide); 2-aminobenzoyl-KLRGSKQ-(N-(ethylenediamine)-2,4-dinitrophenyl amide) + H2O -> 2-aminobenzoyl-KLR + GSKQ-(N-(ethylenediamine)-2,4-dinitrophenyl amide); 2-aminobenzoyl-KLRNSKQ-(N-(ethylenediamine)-2,4-dinitrophenyl amide) + H2O -> 2-aminobenzoyl-KLR + NSKQ-(N-(ethylenediamine)-2,4-dinitrophenyl amide); 2-aminobenzoyl-KLRRSKQ-(N-(ethylenediamine)-2,4-dinitrophenyl amide) + H2O -> 2-aminobenzoyl-KLR + RSKQ-(N-(ethylenediamine)-2,4-dinitrophenyl amide); 2-aminobenzoyl-KLRSEKQ-(N-(ethylenediamine)-2,4-dinitrophenyl amide) + H2O -> 2-aminobenzoyl-KLR + SEKQ-(N-(ethylenediamine)-2,4-dinitrophenyl amide); 2-aminobenzoyl-KLRSFKQ-(N-(ethylenediamine)-2,4-dinitrophenyl amide) + H2O -> 2-aminobenzoyl-KLR + SFKQ-(N-(ethylenediamine)-2,4-dinitrophenyl amide); 2-aminobenzoyl-KLRSGKQ-(N-(ethylenediamine)-2,4-dinitrophenyl amide) + H2O -> 2-aminobenzoyl-KLR + SGKQ-(N-(ethylenediamine)-2,4-dinitrophenyl amide); 2-aminobenzoyl-KLRSLKQ-(N-(ethylenediamine)-2,4-dinitrophenyl amide) + H2O -> 2-aminobenzoyl-KLR + SLKQ-(N-(ethylenediamine)-2,4-dinitrophenyl amide); 2-aminobenzoyl-KLRSPKQ-(N-(ethylenediamine)-2,4-dinitrophenyl amide) + H2O -> 2-aminobenzoyl-KLR + SPKQ-(N-(ethylenediamine)-2,4-dinitrophenyl amide); 2-aminobenzoyl-KLRSRKQ-(N-(ethylenediamine)-2,4-dinitrophenyl amide) + H2O -> 2-aminobenzoyl-KLR + SRKQ-(N-(ethylenediamine)-2,4-dinitrophenyl amide); 2-aminobenzoyl-KLRSSKQ-(N-(ethylenediamine)-2,4-dinitrophenyl amide) + H2O -> 2-aminobenzoyl-KLR + SSKQ-(N-(ethylenediamine)-2,4-dinitrophenyl amide); 2-aminobenzoyl-KNRSSKQ-(N-(ethylenediamine)-2,4-dinitrophenyl amide) + H2O -> 2-aminobenzoyl-KNR + SSKQ-(N-(ethylenediamine)-2,4-dinitrophenyl amide); 2-aminobenzoyl-KRRSSKQ-(N-(ethylenediamine)-2,4-dinitrophenyl amide) + H2O -> 2-aminobenzoyl-KRR + SSKQ-(N-(ethylenediamine)-2,4-dinitrophenyl amide); 2-aminobenzoyl-LLRSSKQ-(N-(ethylenediamine)-2,4-dinitrophenyl amide) + H2O -> 2-aminobenzoyl-LLR + SSKQ-(N-(ethylenediamine)-2,4-dinitrophenyl amide)
Substrates and products: 2-aminobenzoyl-NLRSSKQ-(N-(ethylenediamine)-2,4-dinitrophenyl amide) + H2O -> 2-aminobenzoyl-NLR + SSKQ-(N-(ethylenediamine)-2,4-dinitrophenyl amide); benzyloxycarbonyl-Phe-Arg-7-amido-4-methylcoumarin + H2O -> ?; peptides containing the basic amino acids Arg and His at position P1 are successfully hydrolyzed, although other substitutions with acidic (Glu), hydrophobic (Phe, Leu) and non-charged (Asn, Cys) residues are also well accepted by rCPB2.3DELTACTE. Peptides with Leu and Phe at P2 position are superior substrates. High preference for peptides with Phe and Ser at position P1' position, followed by those with Gly and Leu, and to a lesser extent by Arg and Glu. The carboxydipeptidase activity of rCPB2.3DELTACTE, although more than one order of magnitude lower than its endopeptidase activity, may play a role in peptide or protein processing during the life cycle of Leishmania braziliensis
Inhibitors (-): 2-aminobenzoyl-KLRGSKQ-(N-(ethylenediamine)-2,4-dinitrophenyl amide)
Ki: 0.000016 mM for 2-aminobenzoyl-KLPSSKQ-(N-(ethylenediamine)-2,4-dinitrophenyl amide) (pH 6.5, 37°C); 0.1 mM for 2-aminobenzoyl-KLRGSKQ-(N-(ethylenediamine)-2,4-dinitrophenyl amide) (pH 6.5, 37°C)
KM: 0.0006 mM for 2-aminobenzoyl-FRAK(Dnp)-NH2 (pH 6.5, 37°C); 0.0024 mM for 2-aminobenzoyl-FRAK(Dnp)-OH (pH 6.5, 37°C); 0.015 mM for 2-aminobenzoyl-KLRSFKQ-(N-(ethylenediamine)-2,4-dinitrophenyl amide) (pH 6.5, 37°C); 0.018 mM for 2-aminobenzoyl-KLHSSKQ-(N-(ethylenediamine)-2,4-dinitrophenyl amide) (pH 6.5, 37°C); 0.021 mM for 2-aminobenzoyl-FLRSSKQ-(N-(ethylenediamine)-2,4-dinitrophenyl amide); 0.024 mM for 2-aminobenzoyl-KFRSSKQ-(N-(ethylenediamine)-2,4-dinitrophenyl amide) (pH 6.5, 37°C); 0.029 mM for 2-aminobenzoyl-NLRSSKQ-(N-(ethylenediamine)-2,4-dinitrophenyl amide); 0.029 mM for 2-aminobenzoyl-KLRSSKQ-(N-(ethylenediamine)-2,4-dinitrophenyl amide) (pH 6.5, 37°C); 0.029 mM for 2-aminobenzoyl-KLRSPKQ-(N-(ethylenediamine)-2,4-dinitrophenyl amide) (pH 6.5, 37°C); 0.035 mM for 2-aminobenzoyl-KLRNSKQ-(N-(ethylenediamine)-2,4-dinitrophenyl amide) (pH 6.5, 37°C); 0.038 mM for 2-aminobenzoyl-KLRGSKQ-(N-(ethylenediamine)-2,4-dinitrophenyl amide) (pH 6.5, 37°C); 0.038 mM for 2-aminobenzoyl-KLLSSKQ-(N-(ethylenediamine)-2,4-dinitrophenyl amide) (pH 6.5, 37°C); 0.041 mM for 2-aminobenzoyl-KGRSSKQ-(N-(ethylenediamine)-2,4-dinitrophenyl amide) (pH 6.5, 37°C); 0.043 mM for 2-aminobenzoyl-KLRFSKQ-(N-(ethylenediamine)-2,4-dinitrophenyl amide) (pH 6.5, 37°C); 0.044 mM for 2-aminobenzoyl-KLCSSKQ-(N-(ethylenediamine)-2,4-dinitrophenyl amide) (pH 6.5, 37°C); 0.052 mM for 2-aminobenzoyl-KLNSSKQ-(N-(ethylenediamine)-2,4-dinitrophenyl amide) (pH 6.5, 37°C); 0.052 mM for 2-aminobenzoyl-KLRSGKQ-(N-(ethylenediamine)-2,4-dinitrophenyl amide) (pH 6.5, 37°C); 0.058 mM for 2-aminobenzoyl-ELRSSKQ-(N-(ethylenediamine)-2,4-dinitrophenyl amide); 0.059 mM for 2-aminobenzoyl-KLRSEKQ-(N-(ethylenediamine)-2,4-dinitrophenyl amide) (pH 6.5, 37°C); 0.078 mM for 2-aminobenzoyl-KLRSLKQ-(N-(ethylenediamine)-2,4-dinitrophenyl amide) (pH 6.5, 37°C); 0.084 mM for 2-aminobenzoyl-KLFSSKQ-(N-(ethylenediamine)-2,4-dinitrophenyl amide) (pH 6.5, 37°C); 0.085 mM for 2-aminobenzoyl-KLESSKQ-(N-(ethylenediamine)-2,4-dinitrophenyl amide) (pH 6.5, 37°C); 0.103 mM for 2-aminobenzoyl-KLRRSKQ-(N-(ethylenediamine)-2,4-dinitrophenyl amide) (pH 6.5, 37°C); 0.106 mM for 2-aminobenzoyl-KLRESKQ-(N-(ethylenediamine)-2,4-dinitrophenyl amide) (pH 6.5, 37°C); 0.124 mM for 2-aminobenzoyl-KRRSSKQ-(N-(ethylenediamine)-2,4-dinitrophenyl amide) (pH 6.5, 37°C); 0.172 mM for 2-aminobenzoyl-LLRSSKQ-(N-(ethylenediamine)-2,4-dinitrophenyl amide); 0.351 mM for 2-aminobenzoyl-KLRSRKQ-(N-(ethylenediamine)-2,4-dinitrophenyl amide) (pH 6.5, 37°C); 0.406 mM for 2-aminobenzoyl-KNRSSKQ-(N-(ethylenediamine)-2,4-dinitrophenyl amide) (pH 6.5, 37°C); 0.435 mM for 2-aminobenzoyl-KERSSKQ-(N-(ethylenediamine)-2,4-dinitrophenyl amide) (pH 6.5, 37°C)
kcat: 1.92 s-1 for 2-aminobenzoyl-FRAK(Dnp)-OH (pH 6.5, 37°C); 4.05 s-1 for 2-aminobenzoyl-FRAK(Dnp)-NH2 (pH 6.5, 37°C); 10 s-1 for 2-aminobenzoyl-KLRSSKQ-(N-(ethylenediamine)-2,4-dinitrophenyl amide) (pH 6.5, 37°C); 130 s-1 for 2-aminobenzoyl-KLLSSKQ-(N-(ethylenediamine)-2,4-dinitrophenyl amide) (pH 6.5, 37°C); 255 s-1 for 2-aminobenzoyl-KLHSSKQ-(N-(ethylenediamine)-2,4-dinitrophenyl amide) (pH 6.5, 37°C); 276 s-1 for 2-aminobenzoyl-KLRSGKQ-(N-(ethylenediamine)-2,4-dinitrophenyl amide) (pH 6.5, 37°C); 286 s-1 for 2-aminobenzoyl-KLRNSKQ-(N-(ethylenediamine)-2,4-dinitrophenyl amide) (pH 6.5, 37°C); 296 s-1 for 2-aminobenzoyl-LLRSSKQ-(N-(ethylenediamine)-2,4-dinitrophenyl amide); 302 s-1 for 2-aminobenzoyl-KLRSSKQ-(N-(ethylenediamine)-2,4-dinitrophenyl amide) (pH 6.5, 37°C); 322 s-1 for 2-aminobenzoyl-KLRGSKQ-(N-(ethylenediamine)-2,4-dinitrophenyl amide) (pH 6.5, 37°C); 334 s-1 for 2-aminobenzoyl-KLRSLKQ-(N-(ethylenediamine)-2,4-dinitrophenyl amide) (pH 6.5, 37°C); 339 s-1 for 2-aminobenzoyl-KLRSSKQ-(N-(ethylenediamine)-2,4-dinitrophenyl amide) (pH 6.5, 37°C); 360 s-1 for 2-aminobenzoyl-KLCSSKQ-(N-(ethylenediamine)-2,4-dinitrophenyl amide) (pH 6.5, 37°C); 372 s-1 for 2-aminobenzoyl-KLESSKQ-(N-(ethylenediamine)-2,4-dinitrophenyl amide) (pH 6.5, 37°C); 375 s-1 for 2-aminobenzoyl-KLRRSKQ-(N-(ethylenediamine)-2,4-dinitrophenyl amide) (pH 6.5, 37°C); 404 s-1 for 2-aminobenzoyl-KLRSSKQ-(N-(ethylenediamine)-2,4-dinitrophenyl amide) (pH 6.5, 37°C); 424 s-1 for 2-aminobenzoyl-FLRSSKQ-(N-(ethylenediamine)-2,4-dinitrophenyl amide); 491 s-1 for 2-aminobenzoyl-KLNSSKQ-(N-(ethylenediamine)-2,4-dinitrophenyl amide) (pH 6.5, 37°C); 496 s-1 for 2-aminobenzoyl-ELRSSKQ-(N-(ethylenediamine)-2,4-dinitrophenyl amide); 543 s-1 for 2-aminobenzoyl-KLRFSKQ-(N-(ethylenediamine)-2,4-dinitrophenyl amide) (pH 6.5, 37°C); 552 s-1 for 2-aminobenzoyl-KLRSRKQ-(N-(ethylenediamine)-2,4-dinitrophenyl amide) (pH 6.5, 37°C); 567 s-1 for 2-aminobenzoyl-KLRSPKQ-(N-(ethylenediamine)-2,4-dinitrophenyl amide) (pH 6.5, 37°C); 572 s-1 for 2-aminobenzoyl-KLFSSKQ-(N-(ethylenediamine)-2,4-dinitrophenyl amide) (pH 6.5, 37°C); 583 s-1 for 2-aminobenzoyl-NLRSSKQ-(N-(ethylenediamine)-2,4-dinitrophenyl amide); 614 s-1 for 2-aminobenzoyl-KLRSSKQ-(N-(ethylenediamine)-2,4-dinitrophenyl amide) (pH 6.5, 37°C); 614 s-1 for 2-aminobenzoyl-KLRSEKQ-(N-(ethylenediamine)-2,4-dinitrophenyl amide) (pH 6.5, 37°C); 631 s-1 for 2-aminobenzoyl-KLRESKQ-(N-(ethylenediamine)-2,4-dinitrophenyl amide) (pH 6.5, 37°C); 912 s-1 for 2-aminobenzoyl-KLRSFKQ-(N-(ethylenediamine)-2,4-dinitrophenyl amide) (pH 6.5, 37°C); 1026 s-1 for 2-aminobenzoyl-KLRSSKQ-(N-(ethylenediamine)-2,4-dinitrophenyl amide) (pH 6.5, 37°C)
pH optimum: 6.5 (substrate: benzyloxycarbonyl-Phe-Arg-7-amido-4-methylcoumarin)
pH range: 4.5-7.5 (pH 4.5: about 70% of maximal activity, pH 7.5: about 45% of maximal activity, substrate: benzyloxycarbonyl-Phe-Arg-7-amido-4-methylcoumarin)
Cloning: expression of CPB2.3DELTACTE (truncated CPB2.3 lacking the C-terminal extension) in Escherichia coli
Purification: recombinant CPB2.3DELTACTE (CPB2.3 lacking the C-terminal extension)
Names used: CPB2.3 (cysteine proteinase derived from the 2.3 kb DNA fragment)

Pinheiro, P.H.; Pinheiro, A.N.; Ferreira, J.H.; Costa, F.A.; Katz, S.; Barbieri, C.L. A recombinant cysteine proteinase from Leishmania (Leishmania) chagasi as an antigen for delayed-type hypersensitivity assays and serodiagnosis of canine visceral leishmaniasis. (2009), Vet. Parasitol., 162, 32-39.
Organisms: Leishmania chagasi
Application: medicine (Leishmania chagasi recombinant cysteine proteinase is potentially useful for diagnosis of canine visceral leishmaniasis, as well as for the discrimination of clinical and subclinical forms of the disease)
Names used: LdcCys1

Elias, C.G.; Pereira, F.M.; Dias, F.A.; Silva, T.L.; Lopes, A.H.; dAvila-Levy, C.M.; Branquinha, M.H.; Santos, A.L. Cysteine peptidases in the tomato trypanosomatid Phytomonas serpens: influence of growth conditions, similarities with cruzipain and secretion to the extracellular environment (2008), Exp. Parasitol., 120, 343-352.
Organisms: Phytomonas serpens
Protein: isolate 9T
Substrates and products: albumin -> ? (37°C, 48 h, pH 5.0); casein -> ? (37°C, 48 h, pH 5.0); gelatin -> ? (37°C, 48 h, pH 5.0); haemoglobin -> ? (37°C, 48 h, pH 5.0); mucin -> ? (37°C, 48 h, pH 5.0); non-immune immunoglobulin -> ? (37°C, 48 h, pH 5.0); salivary gland extract -> ? (37°C, 48 h, pH 5.0, salivary gland extract from Oncopeltus fasciatus)
Activators (+): dithiothreitol (2 milliM, pH 5.0, 48 h, 37°C, enzymatic activity depends on reducing agents); L-cysteine (2 milliM, pH 5.0, 48 h, 37°C, enzymatic activity depends on reducing agents)
Inhibitors (-): cystatin (1 microM, 37°C, 48 h, pH 5.0); leupeptin (1 microM, 37°C, 48 h, pH 5.0); trans-epoxysuccinyl-L-leucylamido(4-guanidino)butane (1 microM, 37°C, 48 h, pH 5.0)
Localisation: cell surface (attached to membrane domains via glycosylphophatidylinositol anchor)
Molecular weight: 38000 Da (Western blotting); 40000 Da (Western blotting)
pH optimum: 5 (37°C)
pH stability: 3-9 (37°C, decreased enzymatic activity at pH 3.0 or neutral-alkaline pH values, 48 h)
Thermal stability: 37 °C (pH 5.0, 48 h)
Storage: 37°C, 48 h, pH 5.0
Names used: cysteine peptidase

Fricker, S.P.; Mosi, R.M.; Cameron, B.R.; Baird, I.; Zhu, Y.; Anastassov, V.; Cox, J.; Doyle, P.S.; Hansell, E.; Lau, G.; Langille, J.; Olsen, M.; Qin, L.; Skerlj, R.; Wong, R.S.; Santucci, Z.; McKerrow, J.H. Metal compounds for the treatment of parasitic diseases (2008), J. Inorg. Biochem., 102, 1839-1845.
Organisms: Leishmania major
Substrates and products: Ac-Phe-Arg-7-amido-4-methylcoumarin + H2O -> Ac-Phe-Arg + 7-amino-4-methylcoumarin (50 microM, 13 nanoM cpB, 45 min, room temperature, pH 5.5)
Inhibitors (-): (2(1H)-pyridinethionato-kappaS2)[2,6-bis[(mercapto-KappaS)methyl]pyridine-kappaN1] oxorhenium(V); (methanethiolato)[2,2'-(thio-kappaS)bis[ethanethiolato-kappaS]] oxorhenium (V); (p-methoxyphenylthiolato-S)[2,6-bis[(mercapto-kappaS)methyl]pyridine-kappaN] oxorhenium(V); aceto[2,6-bis[(butylthio-jS)methyl]phenyl-kappaC]-,(SP-4-3)-palladium(II); chloro[2,2'-(thio-kappaS)bis[ethanethiolato-kappaS]] oxorhenium(V); diaceto[2-[(2-pyridinyl-kappaN)methyl]-phenyl-kappaC]Au(III)-,(SP-4-3)
IC50: 0.00007 mM for (2(1H)-pyridinethionato-kappaS2)[2,6-bis[(mercapto-KappaS)methyl]pyridine-kappaN1] oxorhenium(V); 0.0002 mM for chloro[2,2'-(thio-kappaS)bis[ethanethiolato-kappaS]] oxorhenium(V); 0.001 mM for (p-methoxyphenylthiolato-S)[2,6-bis[(mercapto-kappaS)methyl]pyridine-kappaN] oxorhenium(V); 0.0017 mM for diaceto[2-[(2-pyridinyl-kappaN)methyl]-phenyl-kappaC]Au(III)-,(SP-4-3); 0.0021 mM for aceto[2,6-bis[(butylthio-jS)methyl]phenyl-kappaC]-,(SP-4-3)-palladium(II); 0.01 mM for (methanethiolato)[2,2'-(thio-kappaS)bis[ethanethiolato-kappaS]] oxorhenium (V) (above 0.01 mM)
KM: 0.005 mM for Ac-Phe-Arg-7-amido-4-methylcoumarin
pH optimum: 5.5 (room temperature, 45 min)
Temperature optimum: room temperature, 45 min, pH 5.5
Names used: CPB

Pereira, F.M.; Elias, C.G.; dAvila-Levy, C.M.; Branquinha, M.H.; Santos, A.L. Cysteine peptidases in Herpetomonas samuelpessoai are modulated by temperature and dimethylsulfoxide-triggered differentiation (2009), Parasitology, 136, 45-54.
Organisms: Herpetomonas pessoai, Herpetomonas pessoai CT-IOC-067, Leishmania amazonensis, Leishmania amazonensis MHOM/BR/75/Josefa
Protein: CT-IOC-067 [Herpetomonas pessoai, Herpetomonas pessoai CT-IOC-067]; strain MHOM/BR/75 Josefa [Leishmania amazonensis, Leishmania amazonensis MHOM/BR/75/Josefa]
Inhibitors (-): leupeptin (1 microM) [Herpetomonas pessoai, Leishmania amazonensis]; trans-epoxysuccinyl-L-leucylamido-(4-guanidino)butane (1 microM) [Herpetomonas pessoai, Leishmania amazonensis]
Molecular weight: 35000 Da (SDS-PAGE) [Leishmania amazonensis]; 45000 Da (SDS-PAGE) [Herpetomonas pessoai]; 50000 Da (SDS-PAGE, unstable) [Herpetomonas pessoai]
Temperature optimum: 26 °C (reduced activity at 37 °C) [Herpetomonas pessoai]
Names used: cpb-like [Herpetomonas pessoai]; cysteine peptidase [Herpetomonas pessoai]; cysteine peptidase B [Leishmania amazonensis]

Steert, K.; Berg, M.; Mottram, J.C.; Westrop, G.D.; Coombs, G.H.; Cos, P.; Maes, L.; Joossens, J.; Van der Veken, P.; Haemers, A.; Augustyns, K. alpha-Ketoheterocycles as Inhibitors of Leishmania mexicana Cysteine Protease CPB (2010), ChemMedChem, 5, 1734-1748.
Organisms: Leishmania mexicana
Substrates and products: benzyloxycarbonyl-Phe-Arg-p-nitroanilide + H2O -> benzyloxycarbonyl-Phe-Arg + p-nitroaniline
Inhibitors (-): 4-methyl N-[(S)-1-oxo-1-[(S)-1-oxo-4-phenyl-1-(5-phenylisoxazol-3-yl)butan-2-ylamino]-3-phenylpropan-2-yl]piperazine-1-carboxamide; N-((S)-1-[(S)-1-[1-(benzyloxymethyl)-1H-1,2,3-triazol-4-yl]-1-oxo-3-phenylpropan-2-ylamino]-1-oxo-3-phenylpropan-2-yl)morpholine-4-carboxamide; N-[(2S)-1-[(2S)-1-hydroxy-3-phenyl-1-(5-phenyl-1,2,4-oxadiazol-3-yl)propan-2-ylamino]-1-oxo-3-phenylpropan-2-yl]morpholine-4-carboxamide; N-[(S)-1-oxo-1-[(S)-1-oxo-3-phenyl-1-(1-phenyl-1H-1,2,3-triazol-4-yl)propan-2-ylamino]-3-phenylpropan-2-yl]morpholine-4-carboxamide; N-[(S)-1-oxo-1-[(S)-1-oxo-3-phenyl-1-(3-phenylisoxazol-5-yl)propan-2-ylamino]-3-phenylpropan-2-yl]morpholine-4-carboxamide; N-[(S)-1-oxo-1-[(S)-1-oxo-3-phenyl-1-(5-phenylisoxazol-3-yl)propan-2-ylamino]-3-phenylpropan-2-yl]morpholine-4-carboxamide; N-[(S)-1-oxo-1-[(S)-1-oxo-3-phenyl-1-(5-phenyloxazol-2-yl)propan-2-ylamino]-3-phenylpropan-2-yl]morpholine-4-carboxamide; N-[(S)-1-oxo-1-[(S)-1-oxo-3-phenyl-1-(5-phenylthiazol-2-yl)propan-2-ylamino]-3-phenylpropan-2-yl]morpholine-4-carboxamide; N-[(S)-1-[(d)-1-(5-benzylisoxazol-3-yl)-1-oxo-4-phenylbutan-2-ylamino]-1-oxo-3-phenylpropan-2-yl]morpholine-4-carboxamide; N-[(S)-1-[(S)-1-(benzo[d]oxazol-2-yl)-1-oxo-3-phenylpropan-2-ylamino]-1-oxo-3-phenylpropan-2-yl]morpholine-4-carboxamide; N-[(S)-1-[(S)-1-(benzo[d]thiazol-2-yl)-1-oxo-3-phenylpropan-2-ylamino]-1-oxo-3-phenylpropan-2-yl]morpholine-4-carboxamide; Nalpha-(morpholin-4-ylcarbonyl)-N-[(1E,3S)-5-phenyl-1-(phenylsulfonyl)pent-1-en-3-yl]-L-phenylalaninamide; Nalpha-(morpholin-4-ylcarbonyl)-N-[(2S)-1-oxo-4-phenyl-1-(5-phenyl-1,2-oxazol-3-yl)butan-2-yl]-L-phenylalaninamide; Nalpha-[(4-methylpiperazin-1-yl)carbonyl]-N-[(1E,3S)-5-phenyl-1-(phenylsulfonyl)pent-1-en-3-yl]-L-phenylalaninamide
Ki: 0.0000016 mM for N-[(2S)-1-[(2S)-1-hydroxy-3-phenyl-1-(5-phenyl-1,2,4-oxadiazol-3-yl)propan-2-ylamino]-1-oxo-3-phenylpropan-2-yl]morpholine-4-carboxamide (pH 5.0 30°C); 0.000004 mM for N-[(S)-1-oxo-1-[(S)-1-oxo-3-phenyl-1-(5-phenylisoxazol-3-yl)propan-2-ylamino]-3-phenylpropan-2-yl]morpholine-4-carboxamide (one of two purified isomers, pH 5.0 30°C); 0.000006 mM for Nalpha-(morpholin-4-ylcarbonyl)-N-[(2S)-1-oxo-4-phenyl-1-(5-phenyl-1,2-oxazol-3-yl)butan-2-yl]-L-phenylalaninamide (one of two purified isomers, pH 5.0 30°C); 0.0000074 mM for 4-methyl N-[(S)-1-oxo-1-[(S)-1-oxo-4-phenyl-1-(5-phenylisoxazol-3-yl)butan-2-ylamino]-3-phenylpropan-2-yl]piperazine-1-carboxamide (pH 5.0 30°C); 0.000014 mM for N-[(S)-1-oxo-1-[(S)-1-oxo-3-phenyl-1-(1-phenyl-1H-1,2,3-triazol-4-yl)propan-2-ylamino]-3-phenylpropan-2-yl]morpholine-4-carboxamide (one of two purified isomers, pH 5.0 30°C); 0.000015 mM for N-[(S)-1-oxo-1-[(S)-1-oxo-3-phenyl-1-(5-phenyloxazol-2-yl)propan-2-ylamino]-3-phenylpropan-2-yl]morpholine-4-carboxamide (pH 5.0 30°C); 0.000048 mM for N-[(S)-1-oxo-1-[(S)-1-oxo-3-phenyl-1-(3-phenylisoxazol-5-yl)propan-2-ylamino]-3-phenylpropan-2-yl]morpholine-4-carboxamide (pH 5.0 30°C); 0.000115 mM for N-[(S)-1-[(S)-1-(benzo[d]oxazol-2-yl)-1-oxo-3-phenylpropan-2-ylamino]-1-oxo-3-phenylpropan-2-yl]morpholine-4-carboxamide (pH 5.0 30°C); 0.000118 mM for N-[(S)-1-[(d)-1-(5-benzylisoxazol-3-yl)-1-oxo-4-phenylbutan-2-ylamino]-1-oxo-3-phenylpropan-2-yl]morpholine-4-carboxamide (pH 5.0 30°C); 0.000417 mM for N-[(S)-1-oxo-1-[(S)-1-oxo-3-phenyl-1-(5-phenylthiazol-2-yl)propan-2-ylamino]-3-phenylpropan-2-yl]morpholine-4-carboxamide (pH 5.0 30°C); 0.000767 mM for N-[(S)-1-[(S)-1-(benzo[d]thiazol-2-yl)-1-oxo-3-phenylpropan-2-ylamino]-1-oxo-3-phenylpropan-2-yl]morpholine-4-carboxamide (pH 5.0 30°C); 0.001706 mM for N-((S)-1-[(S)-1-[1-(benzyloxymethyl)-1H-1,2,3-triazol-4-yl]-1-oxo-3-phenylpropan-2-ylamino]-1-oxo-3-phenylpropan-2-yl)morpholine-4-carboxamide (pH 5.0 30°C)
IC50: 0.000027 mM for Nalpha-(morpholin-4-ylcarbonyl)-N-[(1E,3S)-5-phenyl-1-(phenylsulfonyl)pent-1-en-3-yl]-L-phenylalaninamide (pH 5.0 30°C); 0.00005 mM for N-[(2S)-1-[(2S)-1-hydroxy-3-phenyl-1-(5-phenyl-1,2,4-oxadiazol-3-yl)propan-2-ylamino]-1-oxo-3-phenylpropan-2-yl]morpholine-4-carboxamide (pH 5.0 30°C); 0.000054 mM for Nalpha-[(4-methylpiperazin-1-yl)carbonyl]-N-[(1E,3S)-5-phenyl-1-(phenylsulfonyl)pent-1-en-3-yl]-L-phenylalaninamide (pH 5.0 30°C); 0.00013 mM for N-[(S)-1-oxo-1-[(S)-1-oxo-3-phenyl-1-(5-phenylisoxazol-3-yl)propan-2-ylamino]-3-phenylpropan-2-yl]morpholine-4-carboxamide (one of two purified isomers, pH 5.0 30°C); 0.00019 mM for Nalpha-(morpholin-4-ylcarbonyl)-N-[(2S)-1-oxo-4-phenyl-1-(5-phenyl-1,2-oxazol-3-yl)butan-2-yl]-L-phenylalaninamide (one of two purified isomers, pH 5.0 30°C); 0.00023 mM for 4-methyl N-[(S)-1-oxo-1-[(S)-1-oxo-4-phenyl-1-(5-phenylisoxazol-3-yl)butan-2-ylamino]-3-phenylpropan-2-yl]piperazine-1-carboxamide (pH 5.0 30°C); 0.00044 mM for N-[(S)-1-oxo-1-[(S)-1-oxo-3-phenyl-1-(1-phenyl-1H-1,2,3-triazol-4-yl)propan-2-ylamino]-3-phenylpropan-2-yl]morpholine-4-carboxamide (one of two purified isomers, pH 5.0 30°C); 0.00047 mM for N-[(S)-1-oxo-1-[(S)-1-oxo-3-phenyl-1-(5-phenyloxazol-2-yl)propan-2-ylamino]-3-phenylpropan-2-yl]morpholine-4-carboxamide (pH 5.0 30°C); 0.0015 mM for N-[(S)-1-oxo-1-[(S)-1-oxo-3-phenyl-1-(3-phenylisoxazol-5-yl)propan-2-ylamino]-3-phenylpropan-2-yl]morpholine-4-carboxamide (pH 5.0 30°C); 0.00355 mM for N-[(S)-1-[(S)-1-(benzo[d]oxazol-2-yl)-1-oxo-3-phenylpropan-2-ylamino]-1-oxo-3-phenylpropan-2-yl]morpholine-4-carboxamide (pH 5.0 30°C); 0.00366 mM for N-[(S)-1-[(d)-1-(5-benzylisoxazol-3-yl)-1-oxo-4-phenylbutan-2-ylamino]-1-oxo-3-phenylpropan-2-yl]morpholine-4-carboxamide (pH 5.0 30°C); 0.01294 mM for N-[(S)-1-oxo-1-[(S)-1-oxo-3-phenyl-1-(5-phenylthiazol-2-yl)propan-2-ylamino]-3-phenylpropan-2-yl]morpholine-4-carboxamide (pH 5.0 30°C); 0.02379 mM for N-[(S)-1-[(S)-1-(benzo[d]thiazol-2-yl)-1-oxo-3-phenylpropan-2-ylamino]-1-oxo-3-phenylpropan-2-yl]morpholine-4-carboxamide (pH 5.0 30°C); 0.0529 mM for N-((S)-1-[(S)-1-[1-(benzyloxymethyl)-1H-1,2,3-triazol-4-yl]-1-oxo-3-phenylpropan-2-ylamino]-1-oxo-3-phenylpropan-2-yl)morpholine-4-carboxamide (pH 5.0 30°C)
Variants: CBT2.8deltaCTE, CBT lacking the characteristic C-terminal extension
Cloning: expressed in Escherichia coli
Purification: from inclusion bodies
Names used: cystein protease CPB2.8

Laurent, T.; Van der Auwera, G.; Hide, M.; Mertens, P.; Quispe-Tintaya, W.; Deborggraeve, S.; De Doncker, S.; Leclipteux, T.; Banuls, A.; Buescher, P.; Dujardin, J. Identification of Old World Leishmania spp. by specific polymerase chain reaction amplification of cysteine proteinase B genes and rapid dipstick detection (2009), Diagn. Microbiol. Infect. Dis., 63, 173-181.
Organisms: Leishmania aethiopica, Leishmania donovani, Leishmania infantum, Leishmania major, Leishmania tropica
Protein: cpb (Q0ZKZ3), cpb (Q0ZKZ4), cpb (Q0ZKZ5) [Leishmania aethiopica]; cpb (Q0ZKZ6), cpb (Q0ZKZ7), cpb (Q0ZKZ8), cpb (Q0ZKZ9) [Leishmania tropica]
Names used: cysteine proteinase B [Leishmania donovani, Leishmania major, Leishmania infantum, Leishmania tropica, Leishmania aethiopica]

Rebello, K.; Cortes, L.; Pereira, B.; Pascarelli, B.; Corte-Real, S.; Finkelstein, L.; Pinho, R.; d'Avila-Levy, C.; Alves, C. Cysteine proteinases from promastigotes of Leishmania (Viannia) braziliensis (2009), Parasitol. Res., 106, 95-104.
Organisms: Leishmania braziliensis
Substrates and products: pGlu-Phe-Leu-p-nitroanilide + H2O -> pGlu-Phe-Leu + p-nitroaniline
Source tissue: promastigote
Subunits: two proteins (63000 Da, 43000 Da) detected in Western Blot analysis, both hydrolyze the substrate pGlu-Phe-Leu-p-nitroanilide, but total inhibition by inhibitor E-64 (trans-epoxysuccinyl-L-leucylamido-(4-guanidino) butane) is not observed
Purification: Triton X-114 extraction, Con A-affinity chromatography, ion-exchange chromatography (DEAE-Sephacel)
Names used: CPB; cysteine proteinase B

Pereira, B.A.; Silva, F.S.; Rebello, K.M.; Marin-Villa, M.; Traub-Cseko, Y.M.; Andrade, T.C.; Bertho, A.L.; Caffarena, E.R.; Alves, C.R. In silico predicted epitopes from the COOH-terminal extension of cysteine proteinase B inducing distinct immune responses during Leishmania (Leishmania) amazonensis experimental murine infection (2011), BMC Immunol., 12, 44.
Organisms: Leishmania amazonensis, Leishmania amazonensis MHOM/BR/77 / LTB0016
Function: physiological function (CPB is an important virulence factor, it inhibits lymphocytes Th1 and/or promotes Th2 responses either through proteolytic activity or through epitopes derived from its COOH-terminal extension. Some peptides from the CPB COOH-terminal extension influence host immune responses in the murine infection, thus helping Leishmania survival) [Leishmania amazonensis]
Names used: CPB [Leishmania amazonensis]; cysteine-proteinase B [Leishmania amazonensis]

Schroeder, J.; Noack, S.; Marhoefer, R.J.; Mottram, J.C.; Coombs, G.H.; Selzer, P.M. Identification of semicarbazones, thiosemicarbazones and triazine nitriles as inhibitors of Leishmania mexicana cysteine protease CPB (2013), PLoS ONE, 8, e77460.
Organisms: Leishmania mexicana
Inhibitors (-): 2-phenyl-1H-indole-3-carbaldehyde thiosemicarbazone (a thiosemicarbazon); 3-[(1H-benzimidazol-2-yl)-2H-1-benzopyran-2-ylidene]-2-carbaldehyde semicarbazone (a semicarbazone); 4-(cyclohexylamino)-6-[(2-methoxy-3-pyridinyl)amino]-1,3,5-triazine-2-carbonitrile (a nitrile); 5-(4-methoxy-phenyl)-2-furanyl-2-carbaldehyde thiosemicarbazone (a thiosemicarbazon); high throughput screening of a compound library, identification of inhibitors containing the warhead-types semicarbazone, thiosemicarbazone and triazine nitrile, that can be used as leads for antiparasite drug design, docking study, overview
Ki: 0.000005 mM for 3-[(1H-benzimidazol-2-yl)-2H-1-benzopyran-2-ylidene]-2-carbaldehyde semicarbazone (truncated enzyme mutant CPB2.8DEKTACTE, pH 7.4, 22°C); 0.00004 mM for 5-(4-methoxy-phenyl)-2-furanyl-2-carbaldehyde thiosemicarbazone (truncated enzyme mutant CPB2.8DEKTACTE, pH 7.4, 22°C); 0.00004 mM for 2-phenyl-1H-indole-3-carbaldehyde thiosemicarbazone (truncated enzyme mutant CPB2.8DEKTACTE, pH 7.4, 22°C); 0.00057 mM for 4-(cyclohexylamino)-6-[(2-methoxy-3-pyridinyl)amino]-1,3,5-triazine-2-carbonitrile (truncated enzyme mutant CPB2.8DEKTACTE, pH 7.4, 22°C)
IC50: 0.00001 mM for 3-[(1H-benzimidazol-2-yl)-2H-1-benzopyran-2-ylidene]-2-carbaldehyde semicarbazone (truncated enzyme mutant CPB2.8DEKTACTE, pH 7.4, 22°C); 0.00006 mM for 2-phenyl-1H-indole-3-carbaldehyde thiosemicarbazone (truncated enzyme mutant CPB2.8DEKTACTE, pH 7.4, 22°C); 0.00007 mM for 5-(4-methoxy-phenyl)-2-furanyl-2-carbaldehyde thiosemicarbazone (truncated enzyme mutant CPB2.8DEKTACTE, pH 7.4, 22°C); 0.0011 mM for 4-(cyclohexylamino)-6-[(2-methoxy-3-pyridinyl)amino]-1,3,5-triazine-2-carbonitrile (truncated enzyme mutant CPB2.8DEKTACTE, pH 7.4, 22°C)
Function: recombinant enzyme mutant CPB2.8DEKTACTE structure homology modeling using 1.75 A resolution crystal structure of cruzain complexed with the irreversible fluoromethyl ketone inhibitor Mor-Leu-Hpq was used as a template, PDB ID 1EWP, overview
Source tissue: amastigote
pH optimum: 7.4 (assay at)
Temperature optimum: 22 °C (assay at)
Cloning: recombinant expression of the amastigote-specific isoform CPB2.8, expressed without the C-terminal extension, termed CPB2.8DEKTACTE
Names used: CPB2.8; cysteine protease CPB

BRENDA reference 752856
Organisms: Leishmania braziliensis, Leishmania braziliensis R619
Protein: CPB (A4H5E4), CPB (A4H5E5), CPB (A4H5E6) (CPB (A4H5E4): gene name LBRM_08_0810; CPB (A4H5E5): gene name LBRM_08_0820; CPB (A4H5E6): gene name LBRM_08_0830) [Leishmania braziliensis, Leishmania braziliensis R619]
Inhibitors (-): not inhibitory: Z-Phe-Phe-fluoromethyl ketone and trans-epoxysuccinyl-L-leucylamido(4-guanidino)butane; not inhibitory: Z-Phe-Phe-fluoromethyl ketone and trans-epoxysuccinyl-L-leucylamido(4-guanidino)butane; not inhibitory: Z-Phe-Phe-fluoromethyl ketone and trans-epoxysuccinyl-L-leucylamido(4-guanidino)butane [Leishmania braziliensis]
Function: physiological function (The proteolytic activity of Cbp proteins exhibits a gradual increase during the parasite's differentiation with low levels in samples of logarithmic promastigotes phase (3.2 mmol per min and mg protein) to a peak of activity after 72 h of incubation at 32°C (4.2 mmol per min and mg protein) followed by a subsequent decrease of 68 % of peak activity levels after 96 h of incubation at 32°C (2.8 mmol per min and mg protein)) [Leishmania braziliensis]
Source tissue: promastigote (expression of Cbp gene tends to decrease during acid pH shock and increases when the temperature rises) [Leishmania braziliensis]
Names used: LBRM_08_0810 [Leishmania braziliensis]; LBRM_08_0820 [Leishmania braziliensis]; LBRM_08_0830 [Leishmania braziliensis]

de Almeida, L.; Alves, K.F.; Maciel-Rezende, C.M.; Jesus, L.d.e. .O.; Pires, F.R.; Junior, C.V.; Izidoro, M.A.; Judice, W.A.; dos Santos, M.H.; Marques, M.J. Benzophenone derivatives as cysteine protease inhibitors and biological activity against Leishmania(L.) amazonensis amastigotes (2015), Biomed. Pharmacother., 75, 93-99 .
Organisms: Leishmania mexicana
Protein: LMCPB (P36400) (isoform CPB2.8)
Inhibitors (-): [2-hydroxy-4-(2-methylpropoxy)phenyl](4-hydroxyphenyl)methanone compound shows inhibitory activity against papain is a potent inhibitor of CPB2.8, CPB3.0 and cruzain, showing noncompetitive inhibition mechanism
Source tissue: amastigote
Names used: CPB2.8; CPB3.0
IC50 (mM): 0.0029 isoform CPB2.8, pH 5.5, 37°C Leishmania mexicana [2-hydroxy-4-(2-methylpropoxy)phenyl](4-hydroxyphenyl)methanone 0.0043 isoform CPB3.0, pH 5.5, 37°C Leishmania mexicana [2-hydroxy-4-(2-methylpropoxy)phenyl](4-hydroxyphenyl)methanone

Scala, A.; Rescifina, A.; Micale, N.; Piperno, A.; Schirmeister, T.; Maes, L.; Grassi, G. Ensemble-based ADME-Tox profiling and virtual screening for the discovery of new inhibitors of the Leishmania mexicana cysteine protease CPB2.8DELTACTE (2018), Chem. Biol. Drug Des., 91, 597-604 .
Organisms: Leishmania mexicana
Protein: LMCPB (P36400)
Substrates and products: benzyloxycarbonyl-Phe-Arg-7-amido-4-methylcoumarin + H2O -> ?
Inhibitors (-): benzo[b]thiophenes act immediately as noncovalent inhibitors and then as irreversible covalent inhibitors, whereas a reversible covalent mechanism emerges for the 1,3,3'-triketones with a Y-topology; N-[1-(4'-chloro-5-hydroxy-3-oxo[1,2,3,6-tetrahydro[1,1'-biphenyl]]-4-yl)-1-oxopropan-2-yl]benzamide (drug-like, non-mutagen, non-carcinogen, and non-neurotoxic lead candidate)
Ki: 0.00082 mM for N-[1-(4'-chloro-5-hydroxy-3-oxo[1,2,3,6-tetrahydro[1,1'-biphenyl]]-4-yl)-1-oxopropan-2-yl]benzamide (recombinant form of the amastigote-specific isoform CPB2.8 without the C-terminal extension, pH not specified in the publication, temperature not specified in the publication)
IC50: 0.00245 mM for N-[1-(4'-chloro-5-hydroxy-3-oxo[1,2,3,6-tetrahydro[1,1'-biphenyl]]-4-yl)-1-oxopropan-2-yl]benzamide (recombinant form of the amastigote-specific isoform CPB2.8 without the C-terminal extension, pH not specified in the publication, temperature not specified in the publication)
Names used: CPB; CPB2.8